# cuproxidase
EC 1.16.3.4
Class: Oxidoreductases > Oxidizing metal ions > With oxygen as acceptor
Systematic name: copper(I):oxygen oxidoreductase
Also called: cueO (gene name); cuprous oxidase; Cu(I) oxidase; copper efflux oxidase

## Reaction
  4 Cu+ + 4 H+ + O2 = 4 Cu2+ + 2 H2O

## Reactions in KEGG
  4 Cu+ + 4 H+ + Oxygen <=> 4 Cu2+ + 2 H2O (R12925)

## Substrates
  Cu+; H+; O2

## Products
  Cu2+; H2O

## Comment
  The enzyme, characterized from the bacterium Escherichia coli, is involved in copper tolerance under aerobic conditions. The enzyme contains a substrate binding (type 1) copper site and a trinuclear copper center (consisting of type 2 and type 3 copper sites) in which oxygen binding and reduction takes place. It also contains a methionine rich region that can bind additional copper ions. In vitro, if the substrate binding site is occupied by copper(II), the enzyme can function as a laccase-type quinol oxidase (EC 1.10.3.2). However, in vivo this site is occupied by a copper(I) ion and the enzyme functions as a cuprous oxidase.

## Orthologs
  cuproxidase (cueO, K14588): E. coli cueO

## History
  EC 1.16.3.4 created 2021

## References
  Kim C et al. Oxidation of phenolate siderophores by the multicopper oxidase encoded by the Escherichia coli yacK gene. J Bacteriol 183:4866-75 (2001) PMID:11466290
  Grass G and Rensing C. CueO is a multi-copper oxidase that confers copper tolerance in Escherichia coli. Biochem Biophys Res Commun 286:902-8 (2001) PMID:11527384
  Outten FW et al. The independent cue and cus systems confer copper tolerance during aerobic and anaerobic growth in Escherichia coli. J Biol Chem 276:30670-7 (2001) PMID:11399769
  Roberts SA et al. Crystal structure and electron transfer kinetics of CueO, a multicopper oxidase required for copper homeostasis in Escherichia coli. Proc Natl Acad Sci U S A 99:2766-71 (2002) PMID:11867755
  Roberts SA et al. A labile regulatory copper ion lies near the T1 copper site in the multicopper oxidase CueO. J Biol Chem 278:31958-63 (2003) PMID:12794077
  Singh SK et al. Cuprous oxidase activity of CueO from Escherichia coli. J Bacteriol 186:7815-7 (2004) PMID:15516598
  Galli I et al. Sequential reconstitution of copper sites in the multicopper oxidase CueO. J Biol Inorg Chem 9:90-5 (2004) PMID:14648285
  Djoko KY et al. Reaction mechanisms of the multicopper oxidase CueO from Escherichia coli support its functional role as a cuprous oxidase. J Am Chem Soc 132:2005-15 (2010) PMID:20088522
  Singh SK et al. Crystal structures of multicopper oxidase CueO bound to copper(I) and silver(I): functional role of a methionine-rich sequence. J Biol Chem 286:37849-57 (2011) PMID:21903583
  Cortes L et al. The functional roles of the three copper sites associated with the methionine-rich insert in the multicopper oxidase CueO from E. coli. Metallomics 7:776-85 (2015) PMID:25679350
